stellariose and mediose biosynthesis

Organisms with evidence: Stellaria media
Source: PlantCyc 17.0

Steps:
1. UDP-α-D-galactose + myo-inositol => H+ + galactinol + UDP (EC 2.4.1.123; 2.4.1.123-RXN)
   enzyme: galactinol synthase [Arabidopsis thaliana], encoded by GolS1 (AT2G47180); evidence: PMID 15466240, 11846875, 18502973. Note: GolS1 is a galactinol synthase. When, the GolS1 gene was heterologously expressed in E. coli as a GST-fusion protein, the purified GST-fusion protein was shown to catalyze the synthesis of galactinol from myo-inositol and UDP-galactose. The same activity was observed when GolS1 was overexpressed in Arabidopsis plants. GolS1 transcript levels rise in response to methyl viologen, an oxidative damage-inducing agent. Plants over-expressing GolS1 have increased tolerance to salt, chilling, and high-light stress.
   enzyme: galactinol synthase [Ajuga reptans], encoded by GolS-1; evidence: PMID 10758476
   enzyme: galactinol synthase [Arabidopsis thaliana], encoded by GolS2 (AT1G56600); evidence: PMID 11846875, 18502973. Note: GolS2 is a galactinol synthase. When, the GolS2 gene was heterologously expressed in E. coli as a GST-fusion protein, the purified GST-fusion protein was shown to catalyze the synthesis of galactinol from myo-inositol and UDP-galactose. The same activity was observed when GolS2 was overexpressed in Arabidopsis plants. GolS2 transcript levels rise in response to methyl viologen, an oxidative damage-inducing agent. Plants over-expressing GolS2 have increased tolerance to salt, chilling, and high-light stress.
   enzyme: galactinol synthase [Fagopyrum esculentum], encoded by GolS-2; activated by Mn2+. Note: A gene encoding for a protein with fagopyritol synthase activity was isolated from a cDNA library of buckwheat developing seeds harvested 20­25 days after pollination. The cloning of the gene was based on sequence similarities to galactinol synthases. Unlike the gene product of the other fagopyritol synthase gene isolated through this procedure (GolS-1), the enzyme was shown to catalyze the formation of both fagopyritol B1 and fagopyritol A1 in the presence of UDP-α-D-galactose (galactosyl donor) and 1D-chiro-inositol (galactosyl acceptor). The enzyme was also shown to be able to catalyze the formation of galactinol when myo-inositol was used as galactosyl acceptor. The enzyme requires 5 mM MnCl2 for optimum activity and was inactive in its absence. 1D-chiro-inositol and scyllo-inositol were also able to act as galactosyl acceptors although the nature of the product form was not assessed (only one was formed). No activity was detected in the presence of O-methylinositols as galactosyl acceptors and UDP-galactose as galactosyl donor. Moreover, the enzyme did not form stachyose or any higher order fagopyritols (A2, B2 etc).
   enzyme: galactinol synthase [Phaseolus vulgaris], gene not recorded; activated by Mn2+, L-dithiothreitol; evidence: PMID 7480343. Note: A galactinol synthase (GS) was purified 1591-fold from the cotyledons of kidney beans (Phaseolus vulgaris). The enzyme was shown to catalyze the transfer of the galactosyl moiety of UDP-α-D-galactose to myo-inositol, leading to the formation of galactinol. Mn2+ and DTT are absolutely required for activity of the enzyme in vitro.
   enzyme: galactinol synthase [Fagopyrum esculentum], encoded by GolS-1; activated by Mn2+. Note: A gene encoding for a protein with fagopyritol synthase activity was isolated from a cDNA library of buckwheat developing seeds harvested 20­25 days after pollination. The cloning of the gene was based on sequence similarities to galactinol synthases. The enzyme was shown to catalyze the formation of fagopyritol B1 in the presence of UDP-α-D-galactose (galactosyl donor) and 1D-chiro-inositol (galactosyl acceptor). The enzyme was also shown to be able to catalyze the formation of galactinol when myo-inositol was used as galactosyl acceptor. The enzyme requires 5 mM MnCl2 for optimum activity and was inactive in its absence. 1D-chiro-inositol and scyllo-inositol were also able to act as galactosyl acceptors although the nature of the product form was not assessed (only one was formed). No activity was detected in the presence of O-methylinositols as galactosyl acceptors and UDP-galactose as galactosyl donor. Moreover, the enzyme did not form raffinose, stachyose or any other fagopyritols.
   enzyme: galactinol synthase [Glycine max], encoded by GolS. Note: An enzyme with galactinol synthase (GS) activity was cloned from Glycine max and recombinantly expressed in Escherichia coli. The enzyme was shown to catalyze the transfer of the galactosyl moiety of UDP-D-galactose to myo-inositol, leading to the formation of galactinol. The enzyme was also shown to catalyze the formation of fagopyritol B1 when 1D-chiro-inositol was used as galactosyl acceptor molecule. galactinol could not be used as galactosyl donor. Moreover, in the presence of UDP-galactose, the enzyme could also use 1L-chiro-inositol and scyllo-inositol instead of myo-inositol, but failed to use epi-inositol and several O-methylated cyclitols (such as D-pinitol, D-ononitol, sequoyitol, etc).
   enzyme: galactinol synthase [Arabidopsis thaliana], encoded by GolS3 (AT1G09350); evidence: PMID 11846875. Note: This gene was heterologously expressed in E. coli as a GST-fusion protein. The purified GST-fusion protein was shown to catalyze the synthesis of galactinol from myo-inositol and UDP-galactose.
2. galactinol + sucrose => myo-inositol + raffinose (EC 2.4.1.82; 2.4.1.82-RXN)
   enzyme: raffinose synthase [Pisum sativum], encoded by RFS; inhibited by Ni2+, 1,5-dideoxy-1,5-imino-D-galactitol (competitive), myo-inositol (competitive); evidence: PMID 12244450. Note: A raffinose synthase (RFS) was partially purified from maturing seeds of pea (Pisum sativum); the gene encoding this protein was cloned and the protein expressed in a baculovirus expression system. The enzyme was tested both in its non-purified form (from the crude extract of baculovirus-infected insect cells) and in its partially-purified form: the same activity was demonstrated in both systems. The enzyme catalyzes the formation of raffinose from sucrose and galactinol. In addition to galactinol, the enzyme was able to use galactosylononitol; and sucrose could be replaced by D-ononitol or D-pinitol. In the latter case, the authors of the study did not specify whether the product of the reaction was galactopinitol A, galactopinitol B or a mixture of both. Raffinose itself could not be used as an acceptor.
   enzyme: raffinose synthase [Vicia faba], gene not recorded; inhibited by Mn2+, Hg2+, Al3+, Zn2+, Ag+; evidence: PMID 4774118. Note: A raffinose synthase (RFS) was purified 400-fold from maturing seeds of Vicia faba. The protein was shown to catalyze the transfer of the galactosyl moiety of galactinol to sucrose, leading to the formation of raffinose and myo-inositol. The chemical properties, inhibitors and substrate specificity of the enzyme were determined.
   enzyme: raffinose synthase [Arabidopsis thaliana], encoded by SIP1 (AT5G40390). Note: This protein has sequence similarities with other raffinose synthases (EC 3.4.1.82), however a mutant with a T-DNA insertion in the gene coding for this protein was shown to have its levels of verbascose decreased (along with mannitol and sucrose) whereas raffinose and stachyose levels were normal. This observation led the authors to speculate that the enzyme might, in fact, catalyze the formation of verbascose.
3. raffinose => lychnose + sucrose (EC 2.4.1.166; RXN-11490)
   enzyme: lychnose synthase [Stellaria media], gene not recorded; evidence: PMID 20452631. Note: A crude enzyme extract from Stellaria media was shown to have the catalytic activity which resulted in the formation of the oligosacchiride lychnose. This lychnose synthase catalyzes the production of lychnose and sucrose from two raffinose molecules.
4. raffinose => mediose + sucrose (EC 2.4.1; RXN-11492)
   enzyme: stellariose synthase [Stellaria media], gene not recorded; evidence: PMID 20452631. Note: A crude enzyme extract from Stellaria media was shown to have the catalytic activity which resulted in the formation of the oligosacchiride stellariose. This stellariose synthase catalyzes the production of stellariose and sucrose from raffinose and lychnose.
   follows step 2
5. raffinose + lychnose => stellariose + sucrose (EC 2.4.1; RXN-11491)
   enzyme: stellariose synthase [Stellaria media], gene not recorded; evidence: PMID 20452631. Note: A crude enzyme extract from Stellaria media was shown to have the catalytic activity which resulted in the formation of the oligosacchiride stellariose. This stellariose synthase catalyzes the production of stellariose and sucrose from raffinose and lychnose.
   follows step 2

Genes (8): GolS1, GolS-1, GolS2, GolS-2, GolS, GolS3, RFS, SIP1

Identifier: PWY-6525
Pathway class: Glycan Pathways; Oligosaccharide Biosynthesis
Expected taxonomic range: Caryophyllaceae
References: PMID 20452631, 18855444

Summary:
Plants store carbohydrates in the form of oligosaccharides such as raffinose and stachyose, members of Caryophyllaceae however, lack stachyose and accumulate oligosaccharides such as lychnose, stellariose and mediose. stellariose was recently isolated and characterized from Stellaria media, with the help of NMR studies it was shown to be a pentasaccharide [PMID 18855444]. Both the physiological role and the biosythetic route of stellariose remains unknown, it was shown to be resistant to the action of invertase and alpha glucosidase. In vitro studies shows that stellariose is not synthesized from raffinose and it has been hypothesized that raffinose and lychnose together form the substrate for the formation of the pentasaccharide stellariose. A partially purified extract possesed the above catalytic activity, as more details become available this pathway will be expanded or merged with lychnose biosynthesis [PMID 20452631]. mediose is a novel tetrasaccharide isolated and characterized from Stellaria media. In vitro experiments show that lychnose and mediose are synthesized from raffinose as a single substrate. lychnose and mediose are present in vivo and in vitro in Stellaria media. With partially purified extracts it was confirmed that the same enzyme synthesized mediose and stellariose [PMID 20452631].
